Members of one enzyme class:

- arginine 2-monooxygenase. L-arginine + O2 = 4-guanidinobutanamide + CO2 + H2O
- lysine 2-monooxygenase. L-lysine + O2 = 5-aminopentanamide + CO2 + H2O
- tryptophan 2-monooxygenase. L-tryptophan + O2 = indole-3-acetamide + CO2 + H2O
- lactate 2-monooxygenase. (S)-lactate + O2 = acetate + CO2 + H2O
- Renilla-type luciferase. coelenterazine h + O2 = excited coelenteramide h monoanion + CO2 + H(+)
- Cypridina-luciferin 2-monooxygenase. Cypridina luciferin + O2 = oxidized Cypridina luciferin + hnu + CO2
- firefly luciferase. firefly D-luciferin + ATP + O2 = firefly oxyluciferin + hnu + AMP + CO2 + diphosphate
- Watasenia-luciferin 2-monooxygenase. Watasenia luciferin + O2 = oxidized Watasenia luciferin + hnu + CO2
- phenylalanine 2-monooxygenase. L-phenylalanine + O2 = 2-phenylacetamide + CO2 + H2O
- Deleted entry
- Transferred entry: 1.14.13.8 (flavin-containing monooxygenase)
- Transferred entry: 1.13.11.67 (8'-apo-beta-carotenoid 14',13'-cleaving dioxygenase)
- Oplophorus-luciferin 2-monooxygenase. coelenterazine + O2 = coelenteramide + hnu + CO2
- Transferred entry: 1.14.13.122 (chlorophyllide a oxygenase)
- 3,4-dihydroxyphenylalanine oxidative deaminase. 2 L-dopa + O2 = 2 3-(3,4-dihydroxyphenyl)pyruvate + 2 NH4(+)
- nitronate monooxygenase. ethylnitronate + O2 = chemical entity + acetaldehyde + nitrite + H(+)
- dichloroarcyriaflavin A synthase. dichlorochromopyrrolate + 4 NADH + 4 O2 + 6 H(+) = dichloroarcyriaflavin A + 2 CO2 + 4 NAD(+) + 6 H2O
- dinoflagellate luciferase. dinoflagellate luciferin + O2 = oxidized dinoflagellate luciferin + hnu + H2O + H(+)
- 2-oxoglutarate dioxygenase (ethylene-forming). 2-oxoglutarate + O2 + 2 H(+) = ethene + 3 CO2 + H2O
- noranthrone monooxygenase. noranthrone + O2 = norsolorinic acid + H2O
- tetracenomycin-F1 monooxygenase. tetracenomycin F1 + O2 = tetracenomycin D3 + H2O + H(+)
- deoxynogalonate monooxygenase. deoxynogalonate + O2 = nogalonate + H2O + H(+)
- 4-hydroxy-3-prenylbenzoate synthase. 3-dimethylallyl-4-hydroxymandelate + O2 = 3-dimethylallyl-4-hydroxybenzoate + CO2 + H2O
- calcium-regulated photoprotein. apo-[aequorin] + coelenterazine + 3 Ca(2+) + O2 = excited state-[aequorin] + CO2

These make up enzyme class EC 1.13.12.-: Oxidoreductases > Acting on single donors with incorporation of molecular oxygen (oxygenases). The oxygen incorporated need not be derived from O2 > With incorporation of one atom of oxygen (internal monooxygenases or internal mixed function oxidases).
